Ortholog: aralkylamine dehydrogenase light chain
KEGG ortholog K13371
Symbol: aauA
EC: 1.4.9.2

[Reactions catalysed]
Tyramine + H2O + Oxygen <=> 4-Hydroxyphenylacetaldehyde + Ammonia + Hydrogen peroxide (R02382)
Phenethylamine + H2O + Acceptor <=> Phenylacetaldehyde + Ammonia + Reduced acceptor (R02612)
Dopamine + H2O + Oxygen <=> 3,4-Dihydroxyphenylacetaldehyde + Ammonia + Hydrogen peroxide (R04300)

[Pathways]
Tyrosine metabolism (map00350)
Phenylalanine metabolism (map00360)
Isoquinoline alkaloid biosynthesis (map00950)
Metabolic pathways (map01100)
Biosynthesis of secondary metabolites (map01110)

[Functional classification]
Enzymes > 1. Oxidoreductases > 1.4  Acting on the CH-NH2 group of donors > 1.4.9  With a copper protein as acceptor > 1.4.9.2  aralkylamine dehydrogenase (azurin)

[Cross-references]
GO: 0030059

[References]
Govindaraj S et al. Aromatic amine dehydrogenase, a second tryptophan tryptophylquinone enzyme. J Bacteriol 176:2922-9 (1994) PMID:8188594
